A biochemical reaction

Equation:
1-O-Vanilloyl-beta-D-glucose + Pelargonidin 3-O-glucoside <=> Vanillate + Pelargonidin 3,7-di-O-beta-D-glucoside

Compounds:
Vanillate (C06672, C8H8O4)
Pelargonidin 3-O-glucoside (C12137, C21H21O10)
1-O-Vanilloyl-beta-D-glucose (C20470, C14H18O9)
Pelargonidin 3,7-di-O-beta-D-glucoside (C20495, C27H31O15)

Substrate-product pairs:
Pelargonidin 3-O-glucoside / Pelargonidin 3,7-di-O-beta-D-glucoside (RC00171)
Vanillate / 1-O-Vanilloyl-beta-D-glucose (RC00523)

Pathways:
Anthocyanin biosynthesis (map00942)

Name of this reaction: 1-O-vanilloyl-beta-D-glucose:pelargonidin-3-O-beta-D-glucoside 7-O-beta-D-glucosyltransferase
KEGG reaction R10296

Enzymes:
cyanidin 3-O-glucoside 7-O-glucosyltransferase (acyl-glucose) (EC 2.4.1.300)

Orthologs:
cyanidin 3-O-glucoside 7-O-glucosyltransferase (acyl-glucose) (AA7GT, K17192)
